Isoheptadecanoyllysylphophatidylglycerol (cpd15785) in ModelSEED biochemistry

formula C46H92N2O11P, charge 1, mass 879.0

Formed in:
- ATP + L-Lysine + Diisoheptadecanoylphosphatidylglycerol <=> PPi + AMP + Isoheptadecanoyllysylphophatidylglycerol (rxn10328)
Consumed in:
- 0.01816 phosphatidylethanolamine ditetradecanoyl + 0.07327 phosphatidylethanolamine dihexadecanoyl + 0.02483 phosphatidylethanolamine dioctadecanoyl + 0.005699 Phosphatidylglycerol ditetradecanoyl + 0.02308 Phosphatidylglycerol dihexadecanoyl + 0.007846 Phosphatidylglycerol dioctadecanoyl + 0.05369 Diisoheptadecanoylphosphatidylethanolamine + 0.1262 Dianteisoheptadecanoylphosphatidylethanolamine + 0.008684 Diisotetradecanoylphosphatidylethanolamine + 0.1459 Diisopentadecanoylphosphatidylethanolamine + 0.2473 Dianteisopentadecanoylphosphatidylethanolamine + 0.0341 Diisohexadecanoylphosphatidylethanolamine + 0.008709 Triglucosyl-1,2 dipalmitoylglycerol + 0.002095 Triglucosyl-1,2 dimyristoylglycerol + 0.003029 Triglucosyl-1,2 distearoylglycerol + 0.006468 Triglucosyl-1,2 diisoheptadecanoylglycerol + 0.0152 Triglucosyl-1,2 dianteisoheptadecanoylglycerol + 0.001002 Triglucosyl-1,2 diisotetradecanoylglycerol + 0.0171 Triglucosyl-1,2 diisopentadecanoylglycerol + 0.02897 Triglucosyl-1,2 dianteisopentadecanoylglycerol + 0.004053 Triglucosyl-1,2 diisohexadecanoylglycerol + 0.01694 Diisoheptadecanoylphosphatidylglycerol + 0.03982 Dianteisoheptadecanoylphosphatidylglycerol + 0.002726 Diisotetradecanoylphosphatidylglycerol + 0.04589 Diisopentadecanoylphosphatidylglycerol + 0.07776 Dianteisopentadecanoylphosphatidylglycerol + 0.01074 Diisohexadecanoylphosphatidylglycerol + 0.01447 Diglucosyl-1,2 dipalmitoylglycerol + 0.003517 Diglucosyl-1,2 dimyristoylglycerol + 0.004989 Diglucosyl-1,2 distearoylglycerol + 0.0107 Diglucosyl-1,2 diisoheptadecanoylglycerol + 0.02515 Diglucosyl-1,2 dianteisoheptadecanoylglycerol + 0.001682 Diglucosyl-1,2 diisotetradecanoylglycerol + 0.02855 Diglucosyl-1,2 diisopentadecanoylglycerol + 0.04838 Diglucosyl-1,2 dianteisopentadecanoylglycerol + 0.006735 Diglucosyl-1,2 diisohexadecanoylglycerol + 0.01119 Monoglucosyl-1,2 dipalmitoylglycerol + 0.00276 Monoglucosyl-1,2 dimyristoylglycerol + 0.003807 Monoglucosyl-1,2 distearoylglycerol + 0.008216 Monoglucosyl-1,2 diisoheptadecanoylglycerol + 0.01931 Monoglucosyl-1,2 dianteisoheptadecanoylglycerol + 0.00132 Monoglucosyl-1,2 diisotetradecanoylglycerol + 0.02224 Monoglucosyl-1,2 diisopentadecanoylglycerol + 0.03768 Monoglucosyl-1,2 dianteisopentadecanoylglycerol + 0.005208 Monoglucosyl-1,2 diisohexadecanoylglycerol + 0.002845 Palmitoyllysylphophatidylglycerol + 0.0006934 Myristoyllysylphophatidylglycerol + 0.0009777 Stearoyllysylphophatidylglycerol + 0.0021 Isoheptadecanoyllysylphophatidylglycerol + 0.004935 Anteisoheptadecanoyllysylphophatidylglycerol + 0.0003316 Isotetradecanoyllysylphophatidylglycerol + 0.005621 Isopentadecanoyllysylphophatidylglycerol + 0.009523 Anteisopentadecanoyllysylphophatidylglycerol + 0.001324 Isohexadecanoyllysylphophatidylglycerol + 0.0005977 Palmitoylcardiolipin (B. subtilis) + 0.0001484 Myristoylcardiolipin (B. subtilis) + 0.0002022 Stearoylcardiolipin (B. subtilis) + 0.0004375 Isoheptadecanoylcardiolipin (B. subtilis) + 0.001028 Anteisoheptadecanoylcardiolipin (B. subtilis) + 0.001192 Isopentadecanoylcardiolipin (B. subtilis) + 0.002019 Anteisopentadecanoylcardiolipin (B. subtilis) + 0.0002781 Isohexadecanoylcardiolipin (B. subtilis) <=> Lipid composition of B. subtilis (rxn10201)
- 0.0115188 Phosphatidylglycerol ditetradecanoyl + 0.0466491 Phosphatidylglycerol dihexadecanoyl + 0.0158583 Phosphatidylglycerol dioctadecanoyl + 0.0176025 Triglucosyl-1,2 dipalmitoylglycerol + 0.00423439 Triglucosyl-1,2 dimyristoylglycerol + 0.00612218 Triglucosyl-1,2 distearoylglycerol + 0.0130731 Triglucosyl-1,2 diisoheptadecanoylglycerol + 0.0307221 Triglucosyl-1,2 dianteisoheptadecanoylglycerol + 0.00202523 Triglucosyl-1,2 diisotetradecanoylglycerol + 0.0345623 Triglucosyl-1,2 diisopentadecanoylglycerol + 0.0585539 Triglucosyl-1,2 dianteisopentadecanoylglycerol + 0.00819188 Triglucosyl-1,2 diisohexadecanoylglycerol + 0.0342389 Diisoheptadecanoylphosphatidylglycerol + 0.0804838 Dianteisoheptadecanoylphosphatidylglycerol + 0.00550976 Diisotetradecanoylphosphatidylglycerol + 0.0927524 Diisopentadecanoylphosphatidylglycerol + 0.157168 Dianteisopentadecanoylphosphatidylglycerol + 0.0217076 Diisohexadecanoylphosphatidylglycerol + 0.0292466 Diglucosyl-1,2 dipalmitoylglycerol + 0.00710852 Diglucosyl-1,2 dimyristoylglycerol + 0.0100837 Diglucosyl-1,2 distearoylglycerol + 0.0216267 Diglucosyl-1,2 diisoheptadecanoylglycerol + 0.0508329 Diglucosyl-1,2 dianteisoheptadecanoylglycerol + 0.00339964 Diglucosyl-1,2 diisotetradecanoylglycerol + 0.057705 Diglucosyl-1,2 diisopentadecanoylglycerol + 0.0977851 Diglucosyl-1,2 dianteisopentadecanoylglycerol + 0.0136127 Diglucosyl-1,2 diisohexadecanoylglycerol + 0.0226171 Monoglucosyl-1,2 dipalmitoylglycerol + 0.00557848 Monoglucosyl-1,2 dimyristoylglycerol + 0.00769467 Monoglucosyl-1,2 distearoylglycerol + 0.0166061 Monoglucosyl-1,2 diisoheptadecanoylglycerol + 0.0390292 Monoglucosyl-1,2 dianteisoheptadecanoylglycerol + 0.00266797 Monoglucosyl-1,2 diisotetradecanoylglycerol + 0.0449513 Monoglucosyl-1,2 diisopentadecanoylglycerol + 0.0761584 Monoglucosyl-1,2 dianteisopentadecanoylglycerol + 0.0105264 Monoglucosyl-1,2 diisohexadecanoylglycerol + 0.00575028 Palmitoyllysylphophatidylglycerol + 0.00140149 Myristoyllysylphophatidylglycerol + 0.00197612 Stearoyllysylphophatidylglycerol + 0.0042445 Isoheptadecanoyllysylphophatidylglycerol + 0.00997457 Anteisoheptadecanoyllysylphophatidylglycerol + 0.000670226 Isotetradecanoyllysylphophatidylglycerol + 0.0113611 Isopentadecanoyllysylphophatidylglycerol + 0.0192478 Anteisopentadecanoyllysylphophatidylglycerol + 0.00267606 Isohexadecanoyllysylphophatidylglycerol + 0.00120806 Palmitoylcardiolipin (B. subtilis) + 0.000299945 Myristoylcardiolipin (B. subtilis) + 0.000408685 Stearoylcardiolipin (B. subtilis) + 0.00088427 Isoheptadecanoylcardiolipin (B. subtilis) + 0.00207778 Anteisoheptadecanoylcardiolipin (B. subtilis) + 0.00240926 Isopentadecanoylcardiolipin (B. subtilis) + 0.00408078 Anteisopentadecanoylcardiolipin (B. subtilis) + 0.000562093 Isohexadecanoylcardiolipin (B. subtilis) <=> Lipid composition of B. subtilis (rxn13568)